Anthralin
organism not stated, Comparative Toxicogenomics Database, MeSH D000875

Anthralin results in decreased activity of protein:
- CASP1, CASP2, CASP3, CASP4, CASP5, CASP8, MMP1, MMP13, MMP2, MMP3, MMP7, PTGS1, PTGS2 (PMID 23611293)
